Candidate Homo sapiens genes, from OCR of the figure and alias matching: ALK, EGFR, FGFR1, GRB2, SOS1
Candidate Mus musculus genes, from OCR of the figure and alias matching: Alk, Egfr, Fgfr1, Grb2, Sos1, ras, Araf, Braf, Nras

Caption: Schematic representation of the RAS-MAPK signaling pathway
Paper: A review of the biological and clinical implications of RAS-MAPK pathway alterations in neuroblastoma. Vid Mlakar, et al. J Exp Clin Cancer Res. 2021;40:189. PMC8188681, F1
Pathway figure: Review of the biological and clinical implications of RAS-MAPK pathway alterations in neuroblastoma
